One subsystem of Escherichia_coli_MG1655_HMOs (BioModels MODEL2405300001), a genome-scale metabolic model of Escherichia coli: 987 reactions and 596 genes (part 2 of 8).
The model assigns no subsystems; reactions are grouped by the KEGG pathway of their KEGG reaction, so a group may be only a fragment of its pathway.

124. Quorum signal AI-2 exporter
   (2R,4S)-2-methyl-2,3,3,4-tetrahydroxytetrahydrofuran [cytosol] -> (2R,4S)-2-methyl-2,3,3,4-tetrahydroxytetrahydrofuran [periplasm]
   Genes: NP_416118.1

125. Alpha-ketoglutarate transport via diffusion (extracellular to periplasm)
   2-Oxoglutarate [extracellular space] <-> 2-Oxoglutarate [periplasm]
   Genes: NP_414776.1 or NP_415449.1 or NP_415895.1 or NP_416719.1 or YP_009518782.1

126. 2-oxoglutarate reversible transport via symport (periplasm)
   2-Oxoglutarate [periplasm] + H+ [periplasm] -> 2-Oxoglutarate [cytosol] + H+ [cytosol]
   Genes: NP_417082.1

127. D-alanyl-D-alanine (DalaDala) transport via diffusion (extracellular to periplasm)
   D-Alanyl-D-alanine [extracellular space] <-> D-Alanyl-D-alanine [periplasm]
   Genes: NP_414776.1 or NP_415449.1 or NP_415895.1 or NP_416719.1 or YP_009518782.1

128. D-alanyl-D-alanine (DalaDala) transport via ABC system (periplasm)
   D-Alanyl-D-alanine [periplasm] + ATP [cytosol] + H2O [cytosol] -> ADP [cytosol] + D-Alanyl-D-alanine [cytosol] + H+ [cytosol] + Phosphate [cytosol]
   Genes: (NP_415806.1 and NP_415808.1 and NP_415809.1) or (NP_415806.1 and NP_415808.1 and NP_415810.1) or (NP_414979.1 and NP_415806.1 and NP_415808.1 and NP_415809.1) or (NP_416000.1 and NP_416001.1 and NP_416002.1 and NP_416004.1) or (NP_416001.1 and NP_416002.1 and NP_416003.1 and NP_416004.1) or (NP_416000.1 and NP_416001.1 and NP_416002.1 and NP_416003.1 and NP_416004.1) or (NP_417997.1 and NP_417998.1 and NP_417999.1 and NP_418000.1 and NP_418001.1)

129. L-alanine transport via diffusion (extracellular to periplasm)
   L-Alanine [extracellular space] <-> L-Alanine [periplasm]
   Genes: NP_414776.1 or NP_415449.1 or NP_415895.1 or NP_416719.1 or YP_009518782.1

130. L-alanine transport via ABC system (periplasm)
   L-Alanine [periplasm] + ATP [cytosol] + H2O [cytosol] -> ADP [cytosol] + L-Alanine [cytosol] + H+ [cytosol] + Phosphate [cytosol]
   Genes: (NP_417911.4 and NP_417912.1 and NP_417913.1 and YP_026223.1) or (NP_417911.4 and NP_417912.1 and NP_417913.1 and NP_417914.1 and YP_026223.1)

131. L-alanine export via facilited diffusion
   L-Alanine [cytosol] -> L-Alanine [periplasm]
   Genes: NP_417156.1

132. L-alanine transport in via proton symport (periplasm)
   L-Alanine [periplasm] + H+ [periplasm] -> L-Alanine [cytosol] + H+ [cytosol]
   Genes: NP_418554.1 or NP_418629.1 or YP_026258.1

133. L-alanine transport in via sodium symport (periplasm)
   L-Alanine [periplasm] + Sodium [periplasm] -> L-Alanine [cytosol] + Sodium [cytosol]
   Genes: NP_414548.1

134. Allantoin transport via diffusion (extracellular to periplasm)
   Allantoin [extracellular space] <-> Allantoin [periplasm]
   Genes: NP_414776.1 or NP_415449.1 or NP_415895.1 or NP_416719.1 or YP_009518782.1

135. Allantoin transport in via proton symport (periplasm)
   Allantoin [periplasm] + H+ [periplasm] -> Allantoin [cytosol] + H+ [cytosol]
   Genes: NP_415044.4

136. Allose transport via diffusion (extracellular to periplasm)
   D-Allose [extracellular space] <-> D-Allose [periplasm]
   Genes: NP_414776.1 or NP_415449.1 or NP_415895.1 or NP_416719.1 or YP_009518782.1

137. D-allose transport via ABC system (periplasm)
   D-Allose [periplasm] + ATP [cytosol] + H2O [cytosol] -> ADP [cytosol] + D-Allose [cytosol] + H+ [cytosol] + Phosphate [cytosol]
   Genes: NP_418510.1 and NP_418511.1 and NP_418512.1

138. AMP transport via diffusion (extracellular to periplasm)
   AMP [extracellular space] <-> AMP [periplasm]
   Genes: NP_414776.1 or NP_415449.1 or NP_415895.1 or NP_416719.1 or YP_009518782.1

139. GlcNAc-anhMurNAc transport via diffusion (extracellular to periplasm)
   N-Acetyl-D-glucosamine(anhydrous)N-Acetylmuramic acid [extracellular space] <-> N-Acetyl-D-glucosamine(anhydrous)N-Acetylmuramic acid [periplasm]
   Genes: NP_414776.1 or NP_415449.1 or NP_415895.1 or NP_416719.1 or YP_009518782.1

140. GlcNAc-anhMurNAc transport in via proton symport (periplasm)
   N-Acetyl-D-glucosamine(anhydrous)N-Acetylmuramic acid [periplasm] + H+ [periplasm] -> N-Acetyl-D-glucosamine(anhydrous)N-Acetylmuramic acid [cytosol] + H+ [cytosol]
   Genes: NP_414967.1

141. ARBT6Pt
   Arbutin 6-phosphate [extracellular space] <-> Arbutin 6-phosphate [cytosol]

142. Arbutin transport via PEPPyr PTS
   Arbutin [extracellular space] + Phosphoenolpyruvate [cytosol] -> Arbutin 6-phosphate [cytosol] + Pyruvate [cytosol]
   Genes: NP_416884.1 or YP_026278.1 or (NP_417673.1 and YP_026278.1)

143. Arbutin transport via diffusion (extracellular to periplasm)
   Arbutin [extracellular space] -> Arbutin [periplasm]
   Genes: NP_414776.1 or NP_415449.1 or NP_415895.1 or NP_416719.1 or YP_009518782.1

144. Arbutin transport via PEP:Pyr PTS (periplasm)
   Arbutin [periplasm] + Phosphoenolpyruvate [cytosol] -> Arbutin 6-phosphate [cytosol] + Pyruvate [cytosol]
   Genes: (NP_416910.1 and NP_416911.1 and NP_417196.1) or (NP_416910.1 and NP_416911.1 and NP_418178.1) or (NP_416910.1 and NP_416911.1 and YP_026182.1)

145. L-arabinose transport via ABC system, EC 3.6.3.17
   L-Arabinose [extracellular space] + ATP [cytosol] + H2O [cytosol] -> ADP [cytosol] + L-Arabinose [cytosol] + H+ [cytosol] + Phosphate [cytosol]
   Genes: NP_415827.1

146. L-arabinose transport via proton antiport (periplasm)
   L-Arabinose [cytosol] + H+ [periplasm] -> L-Arabinose [periplasm] + H+ [cytosol]
   Genes: NP_416045.1 or NP_416174.1

147. L-arabinose transport via ABC system (periplasm), EC 3.6.3.17
   L-Arabinose [periplasm] + ATP [cytosol] + H2O [cytosol] -> ADP [cytosol] + L-Arabinose [cytosol] + H+ [cytosol] + Phosphate [cytosol]
   Genes: (NP_417042.1 and YP_026162.2) or (NP_416413.1 and NP_416414.1 and YP_026162.2)

148. L-arabinose transport via proton symport (periplasm)
   L-Arabinose [periplasm] + H+ [periplasm] -> L-Arabinose [cytosol] + H+ [cytosol]
   Genes: NP_417318.1

149. L-arabinose transport via diffusion (extracellular to periplasm)
   L-Arabinose [extracellular space] <-> L-Arabinose [periplasm]
   Genes: NP_414776.1 or NP_415449.1 or NP_415895.1 or NP_416719.1 or YP_009518782.1

150. L-arabinose transport via proton symport
   L-Arabinose [extracellular space] + H+ [extracellular space] -> L-Arabinose [cytosol] + H+ [cytosol]
   Genes: NP_414587.1 or NP_418114.4

151. L arganine reversible transport via proton symport
   L-Arginine [extracellular space] + H+ [extracellular space] -> L-Arginine [cytosol] + H+ [cytosol]
   Genes: NP_415019.1

152. L-ascorbate transport via PEP:Pyr PTS
   L-Ascorbate [extracellular space] + Phosphoenolpyruvate [cytosol] -> L-ascorbate-6-phosphate [cytosol] + Pyruvate [cytosol]
   Genes: NP_416884.1

153. L-ascorbate transport via diffusion (extracellular to periplasm)
   L-Ascorbate [extracellular space] <-> L-Ascorbate [periplasm]
   Genes: NP_414776.1 or NP_415449.1 or NP_415895.1 or NP_416719.1 or YP_009518782.1

154. L-ascorbate transport via PEP:Pyr PTS (periplasm)
   L-Ascorbate [periplasm] + Phosphoenolpyruvate [cytosol] -> L-ascorbate-6-phosphate [cytosol] + Pyruvate [cytosol]
   Genes: (NP_416910.1 and NP_416911.1 and NP_418615.1 and NP_418616.1) or (NP_416910.1 and NP_416911.1 and NP_418614.4 and NP_418615.1 and NP_418616.1) or (NP_416910.1 and NP_416911.1 and NP_418614.4 and NP_418615.1 and NP_418722.1)

155. L-asparagine transport via diffusion (extracellular to periplasm)
   L-Asparagine [extracellular space] <-> L-Asparagine [periplasm]
   Genes: NP_414776.1 or NP_415449.1 or NP_415895.1 or NP_416719.1 or YP_009518782.1

156. L-asparagine reversible transport via proton symport (periplasm)
   L-Asparagine [periplasm] + H+ [periplasm] -> L-Asparagine [cytosol] + H+ [cytosol]
   Genes: NP_415970.4

157. Arsenite transporter via proton antiport  periplasm
   Arsenite [cytosol] + H+ [periplasm] -> Arsenite [periplasm] + H+ [cytosol]
   Genes: NP_415339.1

158. Arsenite transport via diffusion (extracellular to periplasm)
   Arsenite [extracellular space] <-> Arsenite [periplasm]
   Genes: NP_414776.1 or NP_415449.1 or NP_415895.1 or NP_416719.1 or YP_009518782.1

159. Arsenite efflux via ATP hydrolysis (periplasm), EC 3.6.3.16
   Arsenite [cytosol] + ATP [cytosol] + H2O [cytosol] -> ADP [cytosol] + Arsenite [periplasm] + H+ [cytosol] + Phosphate [cytosol]
   Genes: NP_417959.4

160. Arsenite transport via diffusion (extracellular to cytoplasm)
   Arsenite [cytosol] <-> Arsenite [extracellular space]

161. Arsenate transporter (extracellular to periplasm)
   Arsenate [extracellular space] <-> Arsenate [periplasm]
   Genes: NP_417096.1 or YP_026228.1

162. Arsenate reversible transport via symport (periplasm)
   Arsenate [periplasm] + H+ [periplasm] -> Arsenate [cytosol] + H+ [cytosol]

163. L-aspartate transport via diffusion (extracellular to periplasm)
   L-Aspartate [extracellular space] <-> L-Aspartate [periplasm]
   Genes: NP_414776.1 or NP_415449.1 or NP_415895.1 or NP_416719.1 or YP_009518782.1

164. L-aspartate transport via ABC system (periplasm), EC 3.6.3.21
   L-Aspartate [periplasm] + ATP [cytosol] + H2O [cytosol] -> ADP [cytosol] + L-Aspartate [cytosol] + H+ [cytosol] + Phosphate [cytosol]
   Genes: (NP_415186.1 and NP_415187.1 and NP_415188.1) or (NP_417736.2 and NP_417737.1 and YP_026209.1) or (NP_415185.1 and NP_415186.1 and NP_415187.1 and NP_415188.1)

165. L-aspartate uptake via facillitated diffusion
   L-Aspartate [periplasm] <-> L-Aspartate [cytosol]
   Genes: NP_415724.2

166. Succinate:aspartate antiporter (periplasm)
   L-Aspartate [periplasm] + Succinate [cytosol] <-> L-Aspartate [cytosol] + Succinate [periplasm]
   Genes: NP_415154.1 or NP_418547.1 or NP_418561.1

167. Succinate transport via diffusion in (periplasm)
   Succinate [periplasm] <-> Succinate [cytosol]
   Genes: NP_415724.2

168. Citrate transport via succinate antiport (periplasm)
   Citrate [periplasm] + Succinate [cytosol] -> Citrate [cytosol] + Succinate [periplasm]
   Genes: NP_415145.1

169. Succinate transport via proton symport (2 H) (periplasm)
   2 H+ [periplasm] + Succinate [periplasm] -> 2 H+ [cytosol] + Succinate [cytosol]
   Genes: NP_414551.1 or NP_417985.1

170. Succinate:fumarate antiporter (periplasm)
   Fumarate [periplasm] + Succinate [cytosol] <-> Fumarate [cytosol] + Succinate [periplasm]
   Genes: NP_415154.1 or NP_418547.1 or NP_418561.1

171. Fumarate transport via diffusion in (periplasm)
   Fumarate [periplasm] <-> Fumarate [cytosol]
   Genes: NP_415724.2

172. Succintate transport via proton symport (3 H) (periplasm)
   3 H+ [periplasm] + Succinate [periplasm] -> 3 H+ [cytosol] + Succinate [cytosol]
   Genes: NP_418547.1 or NP_418561.1

173. Succinate:malate antiporter (periplasm)
   L-Malate [periplasm] + Succinate [cytosol] <-> L-Malate [cytosol] + Succinate [periplasm]
   Genes: NP_415154.1 or NP_418547.1 or NP_418561.1

174. Succinate transport via diffusion (extracellular to periplasm)
   Succinate [extracellular space] <-> Succinate [periplasm]
   Genes: NP_414776.1 or NP_415449.1 or NP_415895.1 or NP_416719.1 or YP_009518782.1

175. Succinate:D-tartrate antiporter (periplasm)
   Succinate [cytosol] + D-tartrate [periplasm] <-> Succinate [periplasm] + D-tartrate [cytosol]
   Genes: NP_418547.1

176. Tartrate/succinate antiporter (periplasm)
   Succinate [cytosol] + L-tartrate [periplasm] <-> Succinate [periplasm] + L-tartrate [cytosol]
   Genes: NP_417535.1

177. Aspartate transport via proton symport (2 H) (periplasm)
   L-Aspartate [periplasm] + 2 H+ [periplasm] -> L-Aspartate [cytosol] + 2 H+ [cytosol]
   Genes: NP_417985.1

178. L-asparate transport via proton symport (3 H) (periplasm)
   L-Aspartate [periplasm] + 3 H+ [periplasm] -> L-Aspartate [cytosol] + 3 H+ [cytosol]
   Genes: NP_418547.1 or NP_418561.1

179. L-aspartate transport in via proton symport (periplasm)
   L-Aspartate [periplasm] + H+ [periplasm] -> L-Aspartate [cytosol] + H+ [cytosol]
   Genes: NP_418501.1

180. ATP synthase (four protons for one ATP) (periplasm), EC 3.6.3.14
   ADP [cytosol] + 4 H+ [periplasm] + Phosphate [cytosol] <-> ATP [cytosol] + H2O [cytosol] + 3 H+ [cytosol]
   Genes: (NP_418188.1 and NP_418189.1 and NP_418190.1 and NP_418192.1 and NP_418193.1) or (NP_418187.1 and NP_418188.1 and NP_418189.1 and NP_418190.1 and NP_418191.1 and NP_418192.1 and NP_418193.1 and NP_418194.1) or (NP_418187.1 and NP_418188.1 and NP_418189.1 and NP_418190.1 and NP_418191.1 and NP_418192.1 and NP_418193.1 and NP_418194.1 and NP_418195.2)

181. Beta-alanine transport via diffusion (extracellular to periplasm)
   Beta-Alanine [extracellular space] <-> Beta-Alanine [periplasm]
   Genes: NP_414776.1 or NP_415449.1 or NP_415895.1 or NP_416719.1 or YP_009518782.1

182. Beta-alanine transport in via proton symport (periplasm)
   Beta-Alanine [periplasm] + H+ [periplasm] -> Beta-Alanine [cytosol] + H+ [cytosol]
   Genes: NP_418629.1 or YP_026258.1

183. Butanesulfonate transport via diffusion (extracellular to periplasm)
   Butanesulfonate [extracellular space] <-> Butanesulfonate [periplasm]
   Genes: NP_414776.1 or NP_415449.1 or NP_415895.1 or NP_416719.1 or NP_417096.1 or YP_009518782.1 or YP_026228.1

184. Butanesulfonate transport via ABC system (periplasm)
   ATP [cytosol] + Butanesulfonate [periplasm] + H2O [cytosol] -> ADP [cytosol] + Butanesulfonate [cytosol] + H+ [cytosol] + Phosphate [cytosol]
   Genes: NP_414901.1 or NP_415454.4 or NP_415456.4 or (NP_415453.1 and NP_415456.4) or (NP_415454.4 and NP_415456.4) or (NP_414899.2 and NP_414900.1 and NP_414901.1) or (NP_415453.1 and NP_415454.4 and NP_415456.4)

185. Butyrate transport via diffusion (extracellular to periplasm)
   Butyrate (n-C4:0) [extracellular space] <-> Butyrate (n-C4:0) [periplasm]
   Genes: NP_414776.1 or NP_415449.1 or NP_415895.1 or NP_416719.1 or NP_417096.1 or YP_009518782.1 or YP_026228.1

186. Butyrate transport via proton symport, reversible (periplasm)
   Butyrate (n-C4:0) [periplasm] + H+ [periplasm] -> Butyrate (n-C4:0) [cytosol] + H+ [cytosol]
   Genes: NP_416727.1

187. Benzoate transport (diffusion)
   Benzoate [extracellular space] <-> Benzoate [cytosol]
   Genes: none (spontaneous)

188. Benzoate transport via diffusion (extracellular to periplasm)
   Benzoate [extracellular space] <-> Benzoate [periplasm]
   Genes: NP_417096.1 or YP_026228.1

189. Benzoate transport in via proton symport (periplasm)
   Benzoate [periplasm] + H+ [periplasm] -> Benzoate [cytosol] + H+ [cytosol]
   Genes: NP_417251.2

190. Calcium (Ca+2) transport out via proton antiport (periplasm)
   Calcium [cytosol] + H+ [periplasm] -> Calcium [periplasm] + H+ [cytosol]
   Genes: NP_415734.1

191. Calcium (Ca+2) transport via diffusion (extracellular to periplasm), EC 3.6.3.8
   Calcium [extracellular space] <-> Calcium [periplasm]
   Genes: NP_414776.1 or NP_415449.1 or NP_415895.1 or NP_416719.1 or NP_417096.1 or YP_009518782.1 or YP_026228.1

192. Calcium / sodium antiporter (1:1)
   Calcium [cytosol] + Sodium [periplasm] <-> Calcium [periplasm] + Sodium [cytosol]
   Genes: NP_417663.1

193. Cellobiose transport via PEPPyr PTS
   Cellobiose [extracellular space] + Phosphoenolpyruvate [cytosol] -> 6-Phospho-beta-D-glucosyl-(1,4)-D-glucose [cytosol] + Pyruvate [cytosol]
   Genes: YP_026278.1 or (NP_417673.1 and YP_026278.1) or (NP_416910.1 and NP_416911.1 and YP_026182.1) or (NP_416250.1 and NP_416251.1 and NP_416252.1 and NP_416910.1 and NP_416911.1)

194. Cellulose synthase  UDP forming
   H2O [cytosol] + 4 UDPglucose [cytosol] -> Cellulose (n=4 repeating units) [periplasm] + 4 H+ [cytosol] + 4 UDP [cytosol]
   Genes: NP_417989.1 and NP_417990.4 and YP_026226.4

195. L-Cysteinylglycine transport via diffusion (extracellular to periplasm)
   Cys Gly [extracellular space] <-> Cys Gly [periplasm]
   Genes: NP_414776.1 or NP_415449.1 or NP_415895.1 or NP_416719.1 or YP_009518782.1

196. L-Cysteinylglycine (Cys-Gly) transport via ABC system (periplasm)
   ATP [cytosol] + Cys Gly [periplasm] + H2O [cytosol] -> ADP [cytosol] + Cys Gly [cytosol] + H+ [cytosol] + Phosphate [cytosol]
   Genes: (NP_415806.1 and NP_415808.1 and NP_415809.1) or (NP_415806.1 and NP_415808.1 and NP_415810.1) or (NP_414979.1 and NP_415806.1 and NP_415808.1 and NP_415809.1) or (NP_417997.1 and NP_417998.1 and NP_417999.1 and NP_418000.1 and NP_418001.1)

197. Choline sulfate transport in via ABC system
   ATP [cytosol] + Choline sulfate [extracellular space] + H2O [cytosol] -> ADP [cytosol] + Choline sulfate [cytosol] + H+ [cytosol] + Phosphate [cytosol]
   Genes: NP_414669.1

198. Chitobiose transport via diffusion (extracellular to periplasm)
   N,N'-diacetylchitobiose [extracellular space] <-> N,N'-diacetylchitobiose [periplasm]
   Genes: NP_414776.1 or NP_415207.1 or NP_415449.1 or NP_415895.1 or NP_416719.1 or YP_009518782.1

199. Chitobiose transport via PEP:Pyr PTS (periplasm)
   N,N'-diacetylchitobiose [periplasm] + Phosphoenolpyruvate [cytosol] -> Diacetylchitobiose-6-phosphate [cytosol] + Pyruvate [cytosol]
   Genes: NP_416911.1 or (NP_416250.1 and NP_416251.1 and NP_416252.1 and NP_416910.1 and NP_416911.1)

200. Cinnamic acid transport  diffusion  extra organism
   Trans-Cinnamate [extracellular space] <-> Trans-Cinnamate [periplasm]

201. Cinnamic acid transport  diffusion  periplasm
   Trans-Cinnamate [cytosol] <-> Trans-Cinnamate [periplasm]

202. Citrate transport via diffusion (extracellular to periplasm)
   Citrate [extracellular space] <-> Citrate [periplasm]
   Genes: NP_414776.1 or NP_415449.1 or NP_415895.1 or NP_416719.1 or YP_009518782.1

203. Cellobiose transport transport via diffusion extracellular to periplasm
   Cellobiose [extracellular space] <-> Cellobiose [periplasm]
   Genes: NP_414776.1 or NP_415449.1 or NP_415895.1 or NP_416719.1

204. Chloride (Cl-1) transport via diffusion (extracellular to periplasm)
   Chloride [extracellular space] <-> Chloride [periplasm]
   Genes: NP_414776.1 or NP_415449.1 or NP_415895.1 or NP_416719.1 or NP_417096.1 or YP_009518782.1 or YP_026228.1

205. Chloride ion transport in via diffusion (periplasm)
   Chloride [periplasm] -> Chloride [cytosol]
   Genes: NP_416109.2

206. Chloride transport out via proton antiport (2:1) (periplasm)
   2 Chloride [cytosol] + H+ [periplasm] -> 2 Chloride [periplasm] + H+ [cytosol]
   Genes: NP_414697.1 or NP_416109.2 or NP_416890.1

207. CMCBTFL
   Carboxymycobactin T (R=8 carbon, final carbon is carboxyl group) [cytosol] + Iron (Fe3+) [extracellular space] -> Iron(III) chelated carboxymycobactin T (R=8 carbon, final carbon is carboxyl group) [cytosol]
   Genes: NP_415023.1

208. CMP transport via diffusion (extracellular to periplasm)
   CMP [extracellular space] <-> CMP [periplasm]
   Genes: NP_414776.1 or NP_415449.1 or NP_415895.1 or NP_416719.1 or YP_009518782.1

209. CO2 transporter via diffusion
   CO2 [extracellular space] <-> CO2 [cytosol]
   Genes: none (spontaneous)

210. CO2 transport via diffusion (extracellular to periplasm)
   CO2 [extracellular space] <-> CO2 [periplasm]
   Genes: NP_414776.1 or NP_415449.1 or NP_415895.1 or NP_416719.1 or NP_417096.1 or YP_009518782.1 or YP_026228.1 (can also be spontaneous)

211. CO2 transporter via diffusion (periplasm)
   CO2 [periplasm] <-> CO2 [cytosol]
   Genes: none (spontaneous)

212. Cobalt (Co+2) transport via diffusion (extracellular to periplasm)
   Co2+ [extracellular space] <-> Co2+ [periplasm]
   Genes: NP_414776.1 or NP_415449.1 or NP_415895.1 or NP_416719.1 or NP_417096.1 or YP_009518782.1 or YP_026228.1

213. Cobalt transport in via permease (no H+)
   Co2+ [periplasm] -> Co2+ [cytosol]
   Genes: NP_417512.1 or NP_418260.1

214. Cobalt (Co+2) ABC transporter (periplasm)
   ATP [cytosol] + Co2+ [cytosol] + H2O [cytosol] -> ADP [cytosol] + Co2+ [periplasm] + H+ [cytosol] + Phosphate [cytosol]
   Genes: NP_417926.1

215. Cobalt (Co+2) transport out via proton antiport (periplasm)
   Co2+ [cytosol] + H+ [periplasm] -> Co2+ [periplasm] + H+ [cytosol]
   Genes: NP_415273.1 or NP_418350.1

216. Cobalt transport via ABC system
   ATP [cytosol] + Co2+ [extracellular space] + H2O [cytosol] -> ADP [cytosol] + Co2+ [cytosol] + H+ [cytosol] + Phosphate [cytosol]
   Genes: NP_418808.1

217. L-carnitine transport via ABC system
   ATP [cytosol] + L-Carnitine [extracellular space] + H2O [cytosol] -> ADP [cytosol] + L-Carnitine [cytosol] + H+ [cytosol] + Phosphate [cytosol]
   Genes: NP_414669.1 or NP_415023.1

218. L-carnitine transport via diffusion (extracellular to periplasm)
   L-Carnitine [extracellular space] <-> L-Carnitine [periplasm]
   Genes: NP_414776.1 or NP_415449.1 or NP_415895.1 or NP_416719.1 or YP_009518782.1

219. L-carnitine transport via ABC system (periplasm)
   ATP [cytosol] + L-Carnitine [periplasm] + H2O [cytosol] -> ADP [cytosol] + L-Carnitine [cytosol] + H+ [cytosol] + Phosphate [cytosol]
   Genes: NP_417163.1 or (NP_417163.1 and NP_417164.1 and NP_417165.1)

220. L-carnitine outward transport (H+ antiport)
   L-Carnitine [periplasm] + H+ [periplasm] -> L-Carnitine [cytosol] + H+ [cytosol]
   Genes: NP_418535.1

221. Carnitine/butyrobetaine antiporter (periplasm)
   L-Carnitine [periplasm] + Gamma-butyrobetaine [cytosol] -> L-Carnitine [cytosol] + Gamma-butyrobetaine [periplasm]
   Genes: NP_414582.1

222. Gamma-butyrobetaine transport via diffusion (extracellular to periplasm)
   Gamma-butyrobetaine [extracellular space] <-> Gamma-butyrobetaine [periplasm]
   Genes: NP_414776.1 or NP_415449.1 or NP_415895.1 or NP_416719.1 or YP_009518782.1

223. L-carnitine/D-carnitine antiporter (periplasm)
   D-Carnitine [cytosol] + L-Carnitine [periplasm] -> D-Carnitine [periplasm] + L-Carnitine [cytosol]
   Genes: NP_414582.1

224. D-carnitine transport via ABC system (periplasm)
   ATP [cytosol] + D-Carnitine [periplasm] + H2O [cytosol] -> ADP [cytosol] + D-Carnitine [cytosol] + H+ [cytosol] + Phosphate [cytosol]
   Genes: NP_417163.1 or (NP_417163.1 and NP_417164.1 and NP_417165.1)

225. D-carnitine outward transport (H+ antiport)
   D-Carnitine [periplasm] + H+ [periplasm] -> D-Carnitine [cytosol] + H+ [cytosol]
   Genes: NP_418535.1

226. Cytosine transport via diffusion (extracellular to periplasm)
   Cytosine [extracellular space] <-> Cytosine [periplasm]
   Genes: NP_414776.1 or NP_415449.1 or NP_415895.1 or NP_416719.1 or YP_009518782.1

227. Cytosine transport in via proton symport (periplasm)
   Cytosine [periplasm] + H+ [periplasm] -> Cytosine [cytosol] + H+ [cytosol]
   Genes: NP_414870.1

228. Crotonobetaine transport in via ABC system
   ATP [cytosol] + Crotonobetaine [extracellular space] + H2O [cytosol] -> ADP [cytosol] + Crotonobetaine [cytosol] + H+ [cytosol] + Phosphate [cytosol]
   Genes: NP_414669.1

229. Cronobetaine outward transport (H+ antiport)
   Crotonobetaine [periplasm] + H+ [periplasm] <-> Crotonobetaine [cytosol] + H+ [cytosol]
   Genes: NP_418535.1

230. Crotonobetaine transport via ABC system (periplasm)
   ATP [cytosol] + Crotonobetaine [periplasm] + H2O [cytosol] -> ADP [cytosol] + Crotonobetaine [cytosol] + H+ [cytosol] + Phosphate [cytosol]
   Genes: NP_417163.1 or (NP_417163.1 and NP_417164.1 and NP_417165.1)

231. Copper (Cu+2) transport via diffusion (extracellular to periplasm)
   Copper [extracellular space] <-> Copper [periplasm]
   Genes: NP_414776.1 or NP_415449.1 or NP_415895.1 or NP_416719.1 or NP_417096.1 or YP_009518782.1 or YP_026228.1

232. Copper transport in via permease (no H+)
   Copper [periplasm] -> Copper [cytosol]
   Genes: NP_417512.1

233. Copper (Cu+2) ABC transporter (periplasm), EC 3.6.3.4
   ATP [cytosol] + Copper [cytosol] + H2O [cytosol] -> ADP [cytosol] + Copper [periplasm] + H+ [cytosol] + Phosphate [cytosol]
   Genes: NP_417926.1

234. Copper transport via ABC system (periplasm), EC 3.6.3.4
   ATP [cytosol] + Copper [periplasm] + H2O [cytosol] -> ADP [cytosol] + Copper [cytosol] + H+ [cytosol] + Phosphate [cytosol]
   Genes: NP_418808.1

235. Cupper transport via ton system  extracellular
   Copper [extracellular space] + H+ [periplasm] -> Copper [periplasm] + H+ [cytosol]
   Genes: NP_415265.1 and NP_415266.1

236. Copper (Cu+1) transport via diffusion (extracellular to periplasm)
   Cu+ [extracellular space] <-> Cu+ [periplasm]
   Genes: NP_414776.1 or NP_415449.1 or NP_415895.1 or NP_416719.1 or NP_417096.1 or YP_009518782.1 or YP_026228.1

237. Cyanide transport via diffusion (extracellular to periplasm)
   Hydrogen cyanide [extracellular space] <-> Hydrogen cyanide [periplasm]
   Genes: NP_414776.1 or NP_415449.1 or NP_415895.1 or NP_416719.1 or YP_009518782.1

238. Cyanate transport via proton symport  periplasm
   Hydrogen cyanide [periplasm] + H+ [periplasm] -> Hydrogen cyanide [cytosol] + H+ [cytosol]
   Genes: NP_416305.1

239. Cyanate transport via diffusion (extracellular to periplasm)
   Cyanate [extracellular space] <-> Cyanate [periplasm]
   Genes: NP_414776.1 or NP_415449.1 or NP_415895.1 or NP_416719.1 or YP_009518782.1

240. Cyanate transport via proton symport (periplasm)
   Cyanate [periplasm] + H+ [periplasm] -> Cyanate [cytosol] + H+ [cytosol]
   Genes: NP_414875.1

241. D-cysteine transport via diffusion (extracellular to periplasm)
   D-Cysteine [extracellular space] <-> D-Cysteine [periplasm]
   Genes: NP_414776.1 or NP_415449.1 or NP_415895.1 or NP_416719.1 or YP_009518782.1

242. D-cysteine uptake via ABC system (periplasm)
   ATP [cytosol] + D-Cysteine [periplasm] + H2O [cytosol] -> ADP [cytosol] + D-Cysteine [cytosol] + H+ [cytosol] + Phosphate [cytosol]

243. L cysteine reversible transport via proton symport
   L-Cysteine [extracellular space] + H+ [extracellular space] -> L-Cysteine [cytosol] + H+ [cytosol]
   Genes: NP_416243.1

244. L-cysteine export via ABC system (cytoplasm to periplasm), EC 3.6.3.21
   ATP [cytosol] + L-Cysteine [cytosol] + H2O [cytosol] -> ADP [cytosol] + L-Cysteine [periplasm] + H+ [cytosol] + Phosphate [cytosol]
   Genes: NP_415407.1 or (NP_415406.1 and NP_415407.1)

245. L-cysteine uptake via ABC system (periplasm), EC 3.6.3.21
   ATP [cytosol] + L-Cysteine [periplasm] + H2O [cytosol] -> ADP [cytosol] + L-Cysteine [cytosol] + H+ [cytosol] + Phosphate [cytosol]
   Genes: NP_416427.1 and NP_416428.1 and NP_416430.1

246. L-cysteine export via facilitated transport
   L-Cysteine [cytosol] -> L-Cysteine [periplasm]
   Genes: NP_416050.4 or NP_416468.1 or NP_417073.1

247. L-cysteine transport via diffusion (extracellular to periplasm)
   L-Cysteine [extracellular space] <-> L-Cysteine [periplasm]
   Genes: NP_414776.1 or NP_415449.1 or NP_415895.1 or NP_416719.1 or YP_009518782.1

248. Cytochrome oxidase bd (ubiquinol-8: 2 protons) (periplasm)
   2 H+ [cytosol] + 0.5 O2 [cytosol] + Ubiquinol-8 [cytosol] -> H2O [cytosol] + 2 H+ [periplasm] + Ubiquinone-8 [cytosol]
   Genes: NP_415497.1 or (NP_415261.2 and NP_415262.1) or (NP_415497.1 and NP_415498.1) or (NP_415261.2 and NP_415262.1 and YP_588444.1)

249. Cytochrome oxidase bo3 (ubiquinol-8: 4 protons) (periplasm)
   4 H+ [cytosol] + 0.5 O2 [cytosol] + Ubiquinol-8 [cytosol] -> H2O [cytosol] + 4 H+ [periplasm] + Ubiquinone-8 [cytosol]
   Genes: (NP_414964.1 and NP_414965.1) or (NP_414963.1 and NP_414964.1 and NP_414965.1 and NP_414966.1)

250. Cytidine transport via diffusion (extracellular to periplasm)
   Cytidine [extracellular space] <-> Cytidine [periplasm]
   Genes: NP_414776.1 or NP_415449.1 or NP_415895.1 or NP_416719.1 or YP_009518782.1

251. Cytidine transport in via proton symport (periplasm)
   Cytidine [periplasm] + H+ [periplasm] -> Cytidine [cytosol] + H+ [cytosol]
   Genes: NP_416601.1 or NP_416894.1

252. Deoxyadenosine transport via diffusion (extracellular to periplasm)
   Deoxyadenosine [extracellular space] <-> Deoxyadenosine [periplasm]
   Genes: NP_414945.1

253. Deoxyadenosine transport in via proton symport (periplasm)
   Deoxyadenosine [periplasm] + H+ [periplasm] -> Deoxyadenosine [cytosol] + H+ [cytosol]
   Genes: NP_416601.1 or NP_416894.1 or NP_417439.4

254. D-Alanine transport via diffusion (extracellular to periplasm)
   D-Alanine [extracellular space] <-> D-Alanine [periplasm]
   Genes: NP_414776.1 or NP_415449.1 or NP_415895.1 or NP_416719.1 or YP_009518782.1

255. D-alanine transport in via proton symport (periplasm)
   D-Alanine [periplasm] + H+ [periplasm] -> D-Alanine [cytosol] + H+ [cytosol]
   Genes: NP_418629.1 or YP_026258.1

Subsystem: Transport reactions